Serine/threonine-protein kinase 3 (gene STK3, UniProt Q13188, HMDBP01454, locus 8q22.2); also called MST-2, Mammalian STE20-like protein kinase 2, STE20-like kinase MST2, Serine/threonine-protein kinase Krs-1

Organism: Homo sapiens
EC: 2.7.11.1
Location: Nucleus; Cytoplasm
General function: Involved in protein kinase activity
Specific function: Stress-activated, pro-apoptotic kinase which, following caspase-cleavage, enters the nucleus and induces chromatin condensation followed by internucleosomal DNA fragmentation. Key component of the Hippo signaling pathway which plays a pivotal role in organ size control and tumor suppression by restricting proliferation and promoting apoptosis. The core of this pathway is composed of a kinase cascade wherein MST1/MST2, in complex with its regulatory protein SAV1, phosphorylates and activates LATS1/2 in complex with its regulatory protein MOB1, which in turn phosphorylates and inactivates YAP1 oncoprotein and WWTR1/TAZ. Phosphorylation of YAP1 by LATS2 inhibits its translocation into the nucleus to regulate cellular genes important for cell proliferation, cell death, and cell migration. MST1/MST2 are required to repress proliferation of mature hepatocytes, to prevent activation of facultative adult liver stem cells (oval cells), and to inhibit tumor formation. Phosphorylates NKX2-1
Domains: Pkinase (PF00069)

Associated metabolites:
Magnesium

Gene Ontology:
Function: protein binding; protein serine/threonine kinase activity; protein kinase activity; binding; catalytic activity; transferase activity; transferase activity, transferring phosphorus-containing groups; kinase activity; nucleoside binding; purine nucleoside binding; adenyl nucleotide binding; adenyl ribonucleotide binding; atp binding
Process: phosphorylation; protein amino acid phosphorylation; regulation of cellular process; metabolic process; biological regulation; regulation of biological process; cellular metabolic process; signal transduction; phosphorus metabolic process; phosphate metabolic process

References:
PMID 14702039, PMID 15489334, PMID 18669648, PMID 19690332, PMID 18691976, PMID 19369195, PMID 17081983, PMID 19413330, PMID 16421571, PMID 17344846, PMID 15618521, PMID 8274451, PMID 15688006, PMID 8566796, PMID 8816758, PMID 16510573, PMID 16930133